MNXR166723: reaction in the MetaNetX namespace

Reaction: 2 oxidized [2Fe-2S]-[ferredoxin] + pentalen-13-al + 2 H2O = 2 reduced [2Fe-2S]-[ferredoxin] + pentalen-13-ol + O2
Not balanced or not checked.

The same reaction in each source database:
- Rhea 31707: pentalen-13-ol + 2 reduced [2Fe-2S]-[ferredoxin] + O2 + 2 H(+) = pentalen-13-al + 2 oxidized [2Fe-2S]-[ferredoxin] + 2 H2O
